Cd72: innate immunity interactions
Curated in InnateDB. Organism: Mus musculus.

Complex of 291 interactors (physical association; G3bp1 rna, Mug1 rna, Sepsecs rna, Kif24 rna, Rtn3 rna, Tmem210 rna, Bpifb5 rna, Bcas1 rna, Mamld1 rna, 4933411K16Rik rna, Mfge8 rna, Tead3 rna, Cope rna, P4htm rna, Dnttip1 rna, Rab11fip2 rna, Dnajc10 rna, Src rna, Fbxo28 rna, Fstl4 rna, Mrpl15 rna, Zc3h10 rna, Mob3b rna, Mt4 rna, Bdkrb1 rna, Hmox1 rna, 6030452D12Rik rna, Ubr3 rna, Ikbke rna, Ctnna1 rna, Dcaf7 rna, Kndc1 rna, Camk1g rna, Dcaf5 rna, Hira rna, Ranbp2 rna, Kpnb1 rna, Mink1 rna, BC025446 rna, 1700019G17Rik rna, Ddx17 rna, Taar9 rna, Pgf rna, Mapk8ip2 rna, Rps2 rna, Slc25a4 rna, Chid1 rna, Slc25a1 rna, Pycrl rna, Tmprss3 rna, Gm6460 rna, Draxin rna, Tnxb rna, Fus rna, Rangap1 rna, Stk17b rna, Gtpbp6 rna, Fgfr4 rna, Miox rna, 2310061C15Rik rna, Tnrc6c rna, Nlrc5 rna, Epn1 rna, Dlst rna, Neu1 rna, Asb13 rna, Rere rna, Luc7l2 rna, Srsf1 rna, Ccnc rna, Ebf4 rna, Chd4 rna, Mknk2 rna, Hadh rna, Scarf2 rna, 2310036O22Rik rna, Acsf2 rna, Cxcr4 rna, Ddi2 rna, Mtch2 rna, Zfp692 rna, Ifngr2 rna, March6 rna, Rundc3a rna, Snhg3 rna, Kpna2 rna, Sox15 rna, BC005537 rna, Hdac10 rna, Pcsk7 rna, Npm3 rna, Pfkl rna, Gabarap rna, Serpina10 rna, Ddx51 rna, Sdk2 rna, Csnk1g2 rna, Pi4ka rna, Rnf115 rna, Sumo3 rna, Gnpat rna, Masp2 rna, Tbrg4 rna, Vamp2 rna, Sdf2l1 rna, Alg9 rna, Cth rna, Parvg rna, Tssk5 rna, Sh3rf1 rna, Zranb2 rna, Sec24c rna, Recql5 rna, Psmd6 rna, Parl rna, Rsl24d1 rna, Rnf5 rna, Mdn1 rna, Rab4b rna, Rexo1 rna, Thumpd3 rna, Atp13a2 rna, Pou2af1 rna, Timm23 rna, Chd3 rna, Tmbim6 rna, Ifrd2 rna, Srsf5 rna, Gnas rna, Smg5 rna, Hnrnpab rna, Mal rna, Pex19 rna, Srpr rna, Rnf4 rna, Olfr1163 rna, Traf2 rna, Bap1 rna, Aspa rna, Shisa5 rna, Acaca rna, Ddx50 rna, Olfr684 rna, Rbx1 rna, Coq6 rna, Dtnb rna, Eif4g1 rna, Morc2a rna, Opn5 rna, Anapc2 rna, Lrrc33 rna, Rabggtb rna, Pdia6 rna, Tcf3 rna, Glt8d1 rna, Wdr61 rna, Inhbb rna, Adnp2 rna, Ilf3 rna, Ubp1 rna, Ranbp3 rna, R3hdm1 rna, Mcm7 rna, Xrn2 rna, Hiat1 rna, Mcm4 rna, Pa2g4 rna, P2rx4 rna, Dand5 rna, Slc29a1 rna, Elovl1 rna, Ccna2 rna, Rbm38 rna, Dtymk rna, Appbp2 rna, ORF61 rna, Mef2d rna, Mkrn1 rna, Tkt rna, Ddx49 rna, Dgkz rna, Amy1 rna, Nat10 rna, Ankzf1 rna, Cabin1 rna, Ptp4a2 rna, Lactb2 rna, Pml rna, Imp3 rna, Polr2d rna, Bst2 rna, Emd rna, 2010204K13Rik rna, D4Wsu53e rna, Lrrc71 rna, Rcl1 rna, Arhgap23 rna, Ahcy rna, Bhlhe40 rna, Cyb5r1 rna, Bag3 rna, Ivns1abp rna, Lphn1 rna, Ak2 rna, Spcs3 rna, Tug1 rna, Nedd8 rna, B4galt1 rna, Pitpnm2 rna, 2410001C21Rik rna, Actc1 rna, Rasal1 rna, Rnf123 rna, TDPOZ1 rna, 1300001I01Rik rna, Xrcc6bp1 rna, Rer1 rna, Cyb5b rna, Pcnp rna, Stmn1 rna, Nup62 rna, Gna11 rna, Ncapd2 rna, Dpp7 rna, Vipas39 rna, Arfgap1 rna, Cd72 rna, Mll2 rna, Klhdc2 rna, Mll3 rna, Rmnd1 rna, 2810008D09Rik rna, Wdr77 rna, Slc35c2 rna, Tlk2 rna, Pdcd6 rna, Irf3 rna, Rgl2 rna, Rrnad1 rna, Clk1 rna, BC005624 rna, Zcchc17 rna, Fermt3 rna, Dync1li1 rna, Ing4 rna, Ace rna, Mettl22 rna, Tef rna, Dnaja3 rna, Pafah1b3 rna, Pdcd11 rna, Atp2a1 rna, Sall1 rna, Ctsa rna, Atg4d rna, Rbm6 rna, Slc25a12 rna, Psmb7 rna, Dctn2 rna, Ino80 rna, Chtop rna, Fbxl3 rna, Bmi1 rna, Csnk1d rna, Arl1 rna, Clcn4-2 rna, Tuba3a rna, Oxct1 rna, Trim25 rna, Tbc1d23 rna, Pnp rna, Mbtd1 rna, Trim11 rna, Akt3 rna, Kif1c rna, Prpsap1 rna, Smap2 rna, Larp1 rna, Olfr456 rna, Supt4h1 rna, Spata2 rna, Uhrf1bp1l rna, Sae1 rna). rna immunoprecipitation, B cell, spleen, PMID 23553835
Complex of 45 interactors (physical association; Oasl1 dna, Irf7 dna, Fgl2 dna, Ccl5 dna, Edil3 dna, Hist1h2bb dna, Il10 dna, Rsad2 dna, Ccrn4l dna, Mx1 dna, Cd72 dna, Ifih1 dna, Cmpk2 dna, Zfp583 dna, Cbr2 dna, Oas3 dna, Mx2 dna, Gpr85 dna, Ifi27l2a dna, Bank1 dna, Olfr1230 dna, Oasl2 dna, Il27 dna, Stard6 dna, Ddx60 dna, Ddhd1 dna, Nusap1 dna, Nt5c3 dna, Rtp4 dna, Mrto4 dna, Cenpw dna, Htr2a dna, Siglec1 dna, Fbxo39 dna, Rad51 dna, Usp18 dna, Cdkn2c dna, Rdh14 dna, Plk1 dna, Ddx58 dna, Gm5129 dna, Dhx58 dna). chromatin immunoprecipitation assay, macrophage, bone marrow, PMID 22982991